FH
Type: protein
Organism: Homo sapiens
Identifier: P07954
Protein name: Fumarate hydratase, mitochondrial

Targets:
1. FH up-regulates the activity of ATF2 by binding. PMID 28628081
2. FH up-regulates the quantity of (S)-malate(2-) (small molecule) by chemical modification. PMID 30761759
3. FH down-regulates the quantity of fumarate(2-) (small molecule) by chemical modification. PMID 30761759